Model of the proposed RhoA/PKD1/NFKB signaling pathway
Loss of Cell–Cell Contacts Induces NF-κB Via RhoA-Mediated Activation of Protein Kinase D1. Catherine F. Cowell, et al. J Cell Biochem. ;106(4):714-728. PMC4556359, Fig. 9

Model of the proposed RhoA/PKD1/NF-κB signaling pathway. Disruption of cell–cell contacts as mediated by calcium depletion leads to the activation of RhoA. Active RhoA leads to the activation of the PKD1. PKD1 activation by RhoA is facilitated through activation of SFK (Src family kinases) and nPKC (novel PKC enzymes). The RhoA downstream kinase ROCK regulates both, phosphorylations mediated by SFK and nPKC. Active PKD1 relays the signal to the transcription factor NF-κB, which has been described to have important functions in cell adhesion and survival. The target genes for NF-κB in this signaling pathway are not defined, yet.

Possible Homo sapiens genes, matched automatically to the figure's text: ROCK1, PKD1, RHOA, ROCK2, NFKB1
